Biotransformation rule bt0431: Tricarballylate -> cis-Aconitate (EAWAG-BBD)

Aerobic Likelihood: Neutral
EAWAG-BBD Reaction(s):
Not found
Comments:
The type of oxidation is based on Lewis A and Escalante-Semerena, 2007.